Pathway: adenosylcobalamin biosynthesis
Organism: Shewanella denitrificans (strain OS217 / ATCC BAA-1090 / DSM 15013)

Class: Cofactor biosynthesis

Sub-pathway: adenosylcobalamin from cob(II)yrinate a,c-diamide
Step 7 of 7: Adenosylcobinamide-GDP ribazoletransferase, gene cobS (Sden_1118), UniProt Q12Q70, EC 2.7.8.26
  alpha-ribazole + adenosylcob(III)inamide-GDP = adenosylcob(III)alamin + GMP + H(+) [RHEA:16049]
  alpha-ribazole 5'-phosphate + adenosylcob(III)inamide-GDP = adenosylcob(III)alamin 5'-phosphate + GMP + H(+) [RHEA:23560]
  Cofactors: Mg(2+)
  Location: Cell inner membrane; Multi-pass membrane protein
  Evidence for the pathway: by sequence model
